NrtR regulon
Lactobacillus helveticus DPC 4571, RegPrecise 3

Biological process: NAD biosynthesis
Effector: Adenosine diphosphate ribose
Regulator family: NrtR
Regulator locus tag: lhv_0934
Regulog: NrtR - Lactobacillaceae
Regulator type: Transcription factor
Size: 2 genes in 1 operons
Method: comparative genomics reconstruction; positions are relative to the first gene's start codon

Regulated operons:
Operon pncB-pncA
  Site: TAAAAGTAACTTAGACTTTTA at -74 (score 6)
  pncB (lhv_0930): Nicotinate phosphoribosyltransferase (EC 2.4.2.11)
  pncA (lhv_0929): Nicotinamidase (EC 3.5.1.19)
